# jasmonic acid 12-hydroxylase
EC 1.14.13.228
Class: Oxidoreductases > Acting on paired donors, with incorporation or reduction of molecular oxygen > With NADH or NADPH as one donor, and incorporation of one atom of oxygen into the other donor
Systematic name: jasmonate,NADPH:oxygen oxidoreductase (12-hydroxylating)
Also called: ABM (gene name)

Reaction:
- (-)-jasmonate + NADPH + H+ + O2 = trans-12-hydroxyjasmonate + NADP+ + H2O

Reactions in KEGG:
- (-)-Jasmonic acid + NADPH + H+ + Oxygen <=> trans-12-Hydroxyjasmonic acid + NADP+ + H2O (R11446)

Substrates:
- (-)-jasmonate; NADPH; H+; O2

Products:
- trans-12-hydroxyjasmonate; NADP+; H2O

Comment:
- Although believed to occur in plants, the enzyme has so far been characterized only from the rice blast fungus, Magnaporthe oryzae. The fungus strategically deploys the enzyme to hydroxylate and inactivate endogenous jasmonate to evade the jasmonate-based innate immunity in rice plants.

History:
- EC 1.14.13.228 created 2016

References:
- Patkar RN et al. A fungal monooxygenase-derived jasmonate attenuates host innate immunity. Nat Chem Biol 11:733-40 (2015) PMID:26258762
